# elfDCG-ycbUVF

Organism: Escherichia coli K-12 MG1655
Source: RegulonDB 14.5
Location: 998490-1004657, forward strand
Promoter sequences: the transcription start is the capital letter

Genes in order:
1. elfD (b0939): putative fimbrial chaperone ElfD
2. elfC (b0940): putative fimbrial usher protein ElfC
3. elfG (b0941): putative fimbrial-like adhesin protein
4. ycbU (b0942): putative fimbrial protein YcbU
5. ycbV (b0943): putative fimbrial protein YcbV
6. ycbF (b0944): putative fimbrial chaperone YcbF

Transcription units:
- elfD, elfC, elfG, ycbU, ycbV, ycbF. Weak evidence.
